Organism: Homo sapiens

Regulation collected from pathway and interaction resources:
CDK2 (Cyclin-dependent kinase 2) acts on [this gene product] [HPRD, NetworKIN, PhosphoSite, iPTMnet, phosphoELM; PMID 17570479, 16944950]
ATM (Serine-protein kinase ATM) acts on [this gene product] [HPRD, PhosphoSite, SPIKE, iPTMnet, phosphoELM; PMID 17525332]
ATR (Serine/threonine-protein kinase ATR) acts on [this gene product] [SPIKE; PMID 17478428]
BIRC6+RPS27A complex activates [this gene product] [SIGNOR; PMID 34199813]
BIRC6+UBA52 complex activates [this gene product] [SIGNOR; PMID 34199813]
BIRC6+UBB complex activates [this gene product] [SIGNOR; PMID 34199813]
BIRC6+UBC complex activates [this gene product] [SIGNOR; PMID 34199813]
CDC7 (Cell division cycle 7-related protein kinase) acts on [this gene product] [PhosphoSite, SIGNOR, iPTMnet; PMID 21098111]
RNF8 (E3 ubiquitin-protein ligase RNF8) activates [this gene product] [SIGNOR; PMID 19396164]
RPA1+RPA2+RPA3 complex activates [this gene product] [SPIKE; PMID 18342608]
RPS27A+UBE2A complex activates [this gene product] [SIGNOR; PMID 34199813]
RPS27A+UBE2B complex activates [this gene product] [SIGNOR; PMID 34199813]
RPS27A+UBE2C complex activates [this gene product] [SIGNOR; PMID 34199813]
RPS27A+UBE2D1 complex activates [this gene product] [SIGNOR; PMID 34199813]
RPS27A+UBE2D2 complex activates [this gene product] [SIGNOR; PMID 34199813]
RPS27A+UBE2D3 complex activates [this gene product] [SIGNOR; PMID 34199813]
RPS27A+UBE2D4 complex activates [this gene product] [SIGNOR; PMID 34199813]
RPS27A+UBE2E1 complex activates [this gene product] [SIGNOR; PMID 34199813]
RPS27A+UBE2E2 complex activates [this gene product] [SIGNOR; PMID 34199813]
RPS27A+UBE2E3 complex activates [this gene product] [SIGNOR; PMID 34199813]
RPS27A+UBE2G1 complex activates [this gene product] [SIGNOR; PMID 34199813]
RPS27A+UBE2G2 complex activates [this gene product] [SIGNOR; PMID 34199813]
RPS27A+UBE2H complex activates [this gene product] [SIGNOR; PMID 34199813]
RPS27A+UBE2I complex activates [this gene product] [SIGNOR; PMID 34199813]
RPS27A+UBE2J1 complex activates [this gene product] [SIGNOR; PMID 34199813]
RPS27A+UBE2J2 complex activates [this gene product] [SIGNOR; PMID 34199813]
RPS27A+UBE2K complex activates [this gene product] [SIGNOR; PMID 34199813]
RPS27A+UBE2L3 complex activates [this gene product] [SIGNOR; PMID 34199813]
RPS27A+UBE2L5 complex activates [this gene product] [SIGNOR; PMID 34199813]
RPS27A+UBE2L6 complex activates [this gene product] [SIGNOR; PMID 34199813]
RPS27A+UBE2M complex activates [this gene product] [SIGNOR; PMID 34199813]
RPS27A+UBE2N complex activates [this gene product] [SIGNOR; PMID 34199813]
RPS27A+UBE2NL complex activates [this gene product] [SIGNOR; PMID 34199813]
RPS27A+UBE2Q1 complex activates [this gene product] [SIGNOR; PMID 34199813]
RPS27A+UBE2Q2 complex activates [this gene product] [SIGNOR; PMID 34199813]
RPS27A+UBE2R2 complex activates [this gene product] [SIGNOR; PMID 34199813]
RPS27A+UBE2S complex activates [this gene product] [SIGNOR; PMID 34199813]
RPS27A+UBE2T complex activates [this gene product] [SIGNOR; PMID 34199813]
RPS27A+UBE2U complex activates [this gene product] [SIGNOR; PMID 34199813]
RPS27A+UBE2V1 complex activates [this gene product] [SIGNOR; PMID 34199813]
RPS27A+UBE2V2 complex activates [this gene product] [SIGNOR; PMID 34199813]
RPS27A+UBE2W complex activates [this gene product] [SIGNOR; PMID 34199813]
RPS27A+UBE2Z complex activates [this gene product] [SIGNOR; PMID 34199813]
UBA52+UBE2A complex activates [this gene product] [SIGNOR; PMID 34199813]
UBA52+UBE2B complex activates [this gene product] [SIGNOR; PMID 34199813]
UBA52+UBE2C complex activates [this gene product] [SIGNOR; PMID 34199813]
UBA52+UBE2D1 complex activates [this gene product] [SIGNOR; PMID 34199813]
UBA52+UBE2D2 complex activates [this gene product] [SIGNOR; PMID 34199813]
UBA52+UBE2D3 complex activates [this gene product] [SIGNOR; PMID 34199813]
UBA52+UBE2D4 complex activates [this gene product] [SIGNOR; PMID 34199813]
UBA52+UBE2E1 complex activates [this gene product] [SIGNOR; PMID 34199813]
UBA52+UBE2E2 complex activates [this gene product] [SIGNOR; PMID 34199813]
UBA52+UBE2E3 complex activates [this gene product] [SIGNOR; PMID 34199813]
UBA52+UBE2G1 complex activates [this gene product] [SIGNOR; PMID 34199813]
UBA52+UBE2G2 complex activates [this gene product] [SIGNOR; PMID 34199813]
UBA52+UBE2H complex activates [this gene product] [SIGNOR; PMID 34199813]
UBA52+UBE2I complex activates [this gene product] [SIGNOR; PMID 34199813]
UBA52+UBE2J1 complex activates [this gene product] [SIGNOR; PMID 34199813]
UBA52+UBE2J2 complex activates [this gene product] [SIGNOR; PMID 34199813]
UBA52+UBE2K complex activates [this gene product] [SIGNOR; PMID 34199813]
UBA52+UBE2L3 complex activates [this gene product] [SIGNOR; PMID 34199813]
UBA52+UBE2L5 complex activates [this gene product] [SIGNOR; PMID 34199813]
UBA52+UBE2L6 complex activates [this gene product] [SIGNOR; PMID 34199813]
UBA52+UBE2M complex activates [this gene product] [SIGNOR; PMID 34199813]
UBA52+UBE2N complex activates [this gene product] [SIGNOR; PMID 34199813]
UBA52+UBE2NL complex activates [this gene product] [SIGNOR; PMID 34199813]
UBA52+UBE2Q1 complex activates [this gene product] [SIGNOR; PMID 34199813]
UBA52+UBE2Q2 complex activates [this gene product] [SIGNOR; PMID 34199813]
UBA52+UBE2R2 complex activates [this gene product] [SIGNOR; PMID 34199813]
UBA52+UBE2S complex activates [this gene product] [SIGNOR; PMID 34199813]
UBA52+UBE2T complex activates [this gene product] [SIGNOR; PMID 34199813]
UBA52+UBE2U complex activates [this gene product] [SIGNOR; PMID 34199813]
UBA52+UBE2V1 complex activates [this gene product] [SIGNOR; PMID 34199813]
UBA52+UBE2V2 complex activates [this gene product] [SIGNOR; PMID 34199813]
UBA52+UBE2W complex activates [this gene product] [SIGNOR; PMID 34199813]
UBA52+UBE2Z complex activates [this gene product] [SIGNOR; PMID 34199813]
UBB+UBE2A complex activates [this gene product] [SIGNOR; PMID 34199813]
UBB+UBE2B complex activates [this gene product] [SIGNOR; PMID 34199813]
UBB+UBE2C complex activates [this gene product] [SIGNOR; PMID 34199813]
UBB+UBE2D1 complex activates [this gene product] [SIGNOR; PMID 34199813]
UBB+UBE2D2 complex activates [this gene product] [SIGNOR; PMID 34199813]
UBB+UBE2D3 complex activates [this gene product] [SIGNOR; PMID 34199813]
UBB+UBE2D4 complex activates [this gene product] [SIGNOR; PMID 34199813]
UBB+UBE2E1 complex activates [this gene product] [SIGNOR; PMID 34199813]
UBB+UBE2E2 complex activates [this gene product] [SIGNOR; PMID 34199813]
UBB+UBE2E3 complex activates [this gene product] [SIGNOR; PMID 34199813]
UBB+UBE2G1 complex activates [this gene product] [SIGNOR; PMID 34199813]
UBB+UBE2G2 complex activates [this gene product] [SIGNOR; PMID 34199813]
UBB+UBE2H complex activates [this gene product] [SIGNOR; PMID 34199813]
UBB+UBE2I complex activates [this gene product] [SIGNOR; PMID 34199813]
UBB+UBE2J1 complex activates [this gene product] [SIGNOR; PMID 34199813]
UBB+UBE2J2 complex activates [this gene product] [SIGNOR; PMID 34199813]
UBB+UBE2K complex activates [this gene product] [SIGNOR; PMID 34199813]
UBB+UBE2L3 complex activates [this gene product] [SIGNOR; PMID 34199813]
UBB+UBE2L5 complex activates [this gene product] [SIGNOR; PMID 34199813]
UBB+UBE2L6 complex activates [this gene product] [SIGNOR; PMID 34199813]
UBB+UBE2M complex activates [this gene product] [SIGNOR; PMID 34199813]
UBB+UBE2N complex activates [this gene product] [SIGNOR; PMID 34199813]
UBB+UBE2NL complex activates [this gene product] [SIGNOR; PMID 34199813]
UBB+UBE2Q1 complex activates [this gene product] [SIGNOR; PMID 34199813]
UBB+UBE2Q2 complex activates [this gene product] [SIGNOR; PMID 34199813]
UBB+UBE2R2 complex activates [this gene product] [SIGNOR; PMID 34199813]
UBB+UBE2S complex activates [this gene product] [SIGNOR; PMID 34199813]
UBB+UBE2T complex activates [this gene product] [SIGNOR; PMID 34199813]
UBB+UBE2U complex activates [this gene product] [SIGNOR; PMID 34199813]
UBB+UBE2V1 complex activates [this gene product] [SIGNOR; PMID 34199813]
UBB+UBE2V2 complex activates [this gene product] [SIGNOR; PMID 34199813]
UBB+UBE2W complex activates [this gene product] [SIGNOR; PMID 34199813]
UBB+UBE2Z complex activates [this gene product] [SIGNOR; PMID 34199813]
UBC+UBE2A complex activates [this gene product] [SIGNOR; PMID 34199813]
UBC+UBE2B complex activates [this gene product] [SIGNOR; PMID 34199813]
UBC+UBE2C complex activates [this gene product] [SIGNOR; PMID 34199813]
UBC+UBE2D1 complex activates [this gene product] [SIGNOR; PMID 34199813]
UBC+UBE2D2 complex activates [this gene product] [SIGNOR; PMID 34199813]
UBC+UBE2D3 complex activates [this gene product] [SIGNOR; PMID 34199813]
UBC+UBE2D4 complex activates [this gene product] [SIGNOR; PMID 34199813]
UBC+UBE2E1 complex activates [this gene product] [SIGNOR; PMID 34199813]
UBC+UBE2E2 complex activates [this gene product] [SIGNOR; PMID 34199813]
UBC+UBE2E3 complex activates [this gene product] [SIGNOR; PMID 34199813]
UBC+UBE2G1 complex activates [this gene product] [SIGNOR; PMID 34199813]
UBC+UBE2G2 complex activates [this gene product] [SIGNOR; PMID 34199813]
UBC+UBE2H complex activates [this gene product] [SIGNOR; PMID 34199813]
UBC+UBE2I complex activates [this gene product] [SIGNOR; PMID 34199813]
UBC+UBE2J1 complex activates [this gene product] [SIGNOR; PMID 34199813]
UBC+UBE2J2 complex activates [this gene product] [SIGNOR; PMID 34199813]
UBC+UBE2K complex activates [this gene product] [SIGNOR; PMID 34199813]
UBC+UBE2L3 complex activates [this gene product] [SIGNOR; PMID 34199813]
UBC+UBE2L5 complex activates [this gene product] [SIGNOR; PMID 34199813]
UBC+UBE2L6 complex activates [this gene product] [SIGNOR; PMID 34199813]
UBC+UBE2M complex activates [this gene product] [SIGNOR; PMID 34199813]
UBC+UBE2N complex activates [this gene product] [SIGNOR; PMID 34199813]
UBC+UBE2NL complex activates [this gene product] [SIGNOR; PMID 34199813]
UBC+UBE2Q1 complex activates [this gene product] [SIGNOR; PMID 34199813]
UBC+UBE2Q2 complex activates [this gene product] [SIGNOR; PMID 34199813]
UBC+UBE2R2 complex activates [this gene product] [SIGNOR; PMID 34199813]
UBC+UBE2S complex activates [this gene product] [SIGNOR; PMID 34199813]
UBC+UBE2T complex activates [this gene product] [SIGNOR; PMID 34199813]
UBC+UBE2U complex activates [this gene product] [SIGNOR; PMID 34199813]
UBC+UBE2V1 complex activates [this gene product] [SIGNOR; PMID 34199813]
UBC+UBE2V2 complex activates [this gene product] [SIGNOR; PMID 34199813]
UBC+UBE2W complex activates [this gene product] [SIGNOR; PMID 34199813]
UBC+UBE2Z complex activates [this gene product] [SIGNOR; PMID 34199813]
AR (Androgen receptor) regulates transcription of [this gene product] [HTRIdb; PMID 20610535]
E2F3 (Transcription factor E2F3) induces transcription of [this gene product] [ExTRI, NTNU.Curated; PMID 22391204]
Transcription factors without a cited paper, each regulates transcription of [this gene product]: E2F1 [ARACNe-GTEx, PAZAR, RegNetwork, TRED, DoRothEA confidence A]
Phosphorylation at Ser99 by CDK2 [HPRD, KEA, PhosphoSite, phosphoELM; PMID 17570479]
Phosphorylation at Ser403 by ATM [HPRD, PhosphoSite, phosphoELM]
Phosphorylation at Ser434 by CDC7 [PhosphoSite, SIGNOR; PMID 21098111]
Binding partners, no direction known: HLTF [HINT, IntAct; PMID 18316726, 18719106, 21396873]; MAGEA4 [HINT, HuRI, IntAct; PMID 27377895, 33961781, 32296183]; [this gene product] [HINT, HPRD, Lit-BM-17; PMID 10908344, 15509568, 21396873, 21549715, 24672041, 25023518, 30700555, 33508099, 35355521]; TAX1BP1 [HuRI, IntAct; PMID 25416956, 32296183]; UBC [HINT, InnateDB, Lit-BM-17; PMID 17550899, 19285159, 19850743, 20935496, 22343915, 22742833, 25162118, 25756347]; UBE2A [BioGRID, HINT, HPRD, IntAct, Lit-BM-17, SPIKE; PMID 18926833, 10884424, 10908344, 15509568, 17108083, 18363965, 21967848, 22904075, 24672041, 25023518, 26170230, 26496610, 27377895, 31887036, 19549727, 15359278, 21858012, 22456510, 25582440, 20971043]; UBE2B [BioGRID, DIP, HINT, HPRD, IntAct, Lit-BM-17, SPIKE; PMID 21422291, 10884424, 10908344, 17720710, 18245774, 18316726, 20064529, 20675655, 21549715, 24958773, 27569044, 31873223, 33508099, 33961781, 35355521, 19549727, 15359278, 21858012, 25582440, 20971043]; WRNIP1 [SPIKE; PMID 19556710]

Intercellular roles and location: intracellular

Target: RAD18
Identifier: Q9NS91
Protein name: E3 ubiquitin-protein ligase RAD18